Mechanism of action of paeoniae radix rubra–angelicae sinensis radix drug pair in the treatment of rheumatoid arthritis through PI3K/AKT/NFKB signaling pathway
The mechanism of action of paeoniae radix rubra–angelicae sinensis radix drug pair in the treatment of rheumatoid arthritis through PI3K/AKT/NF-κB signaling pathway. Jia Li, et al. Front Pharmacol. 2023;14:1113810. PMC10040578, F10

Mechanism display of P-A drug pair in the treatment of RA through PI3K/AKT/NF-κB signaling pathway.
